MNXR168301: reaction in the MetaNetX namespace

Reaction: 1,2-di-(9Z-octadecenoyl)-sn-glycero-3-phosphate + H2O = 1,2-di-(9Z-octadecenoyl)-sn-glycerol + phosphate
Mass and charge balanced.
Compounds:
- 1,2-di-(9Z-octadecenoyl)-sn-glycero-3-phosphate (MNXM737147; chebi:74546), C39H71O8P, charge -2, SMILES CCCCCCCC/C=C\CCCCCCCC(=O)OC[C@H](COP(=O)([O-])[O-])OC(=O)CCCCCCC/C=C\CCCCCCCC
- H2O (WATER; mnx:WATER), H2O, charge 0, SMILES [H]O[H]
- 1,2-di-(9Z-octadecenoyl)-sn-glycerol (MNXM741599; chebi:52333), C39H72O5, charge 0, SMILES CCCCCCCC/C=C\CCCCCCCC(=O)OC[C@H](CO)OC(=O)CCCCCCC/C=C\CCCCCCCC
- phosphate (MNXM9; chebi:43474), HO4P, charge -2, SMILES [H]OP(=O)([O-])[O-]

The same reaction in each source database:
- Rhea 43244: 1,2-di-(9Z-octadecenoyl)-sn-glycero-3-phosphate + H2O = 1,2-di-(9Z-octadecenoyl)-sn-glycerol + phosphate
